DAGLB (Homo sapiens): relations recorded in HumanCyc
The pairs below are inferred automatically from reactions and complexes. Any citations are for those, not for the pair itself.

DAGLB catalyses a step that follows the step catalysed by PLCB2 [PMID 1333955, 1374290, 1376928, 1599430, 1644792, 1705565 and 23 more]; PLCB3 [PMID 1333955, 1374290, 1376928, 1599430, 1644792, 1705565 and 23 more]; PLCB4 [PMID 1333955, 1644792, 2550068, 2841328, 7890667, 8407970 and 15 more]; PLCD1 [PMID 1333955, 1644792, 2550068, 2841328, 7890667, 8407970 and 16 more]; PLCD3 [PMID 1333955, 1644792, 2550068, 2841328, 7890667, 8407970 and 15 more]; PLCD4 [PMID 14610053]; PLCE1 [PMID 1333955, 1644792, 2550068, 2841328, 7890667, 8407970 and 15 more]; PLCG1 [PMID 1333955, 1644792, 2550068, 2841328, 7890667, 8050374 and 18 more]; PLCG2 [PMID 1333955, 1374290, 1376928, 1599430, 1644792, 1705565 and 24 more]; PLCH1 [PMID 1333955, 1644792, 2550068, 2841328, 7890667, 8407970 and 15 more]; PLCH2 [PMID 1333955, 1644792, 2550068, 2841328, 7890667, 8407970 and 15 more]; PLCZ1 [PMID 1333955, 1644792, 2550068, 2841328, 7890667, 8407970 and 15 more]; PLPP1 [PMID 14610053]; PLPP2 [PMID 14610053]; PLPP3 [PMID 14610053]; PLPP4 [PMID 14610053, 17590538]; PLPPR2 [PMID 14610053]; PLPPR3 [PMID 14610053]; PLPPR4 [PMID 14610053]; SAMD8 [PMID 14610053]; SGMS1 [PMID 14610053, 17449912]; SGMS2 [PMID 4339164, 4817756, 10348910, 14610053, 14685263, 17449912 and 4 more].
DAGLB catalyses a step that precedes the step catalysed by MOGAT1 [PMID 14610053]; MOGAT2 [PMID 14610053]; MOGAT3 [PMID 14610053].